Text mining of the figure suggests these Homo sapiens genes: CASP3, CASP14, CASP12, CASP10, CASP4, CASP9, CASP7, CASP2, CASP6, BAX, IRF3, CASP1, CASP8, CASP5

Caption: IRF-3- and Bax-mediated apoptosis acts as a host antiviral response. Infection of cells by DNA or RNA viruses triggers the cellular apoptotic pathway by RIG-I signaling-mediated activation of IRF-3 and Bax to cause their translocation to mitochondria, which in turn activates the apoptotic pathway. Cytosolic DNA, generated upon infection by DNA viruses or other microbes, activates RIG-I signaling via an intermediate dsRNA generated by RNA polymerase III. The IRF-3-mediated apoptotic pathway, in addition to the gene induction pathway, significantly contributes to the host antiviral response.
Paper: The IRF-3/Bax-Mediated Apoptotic Pathway, Activated by Viral Cytoplasmic RNA and DNA, Inhibits Virus Replication   . Saurabh Chattopadhyay, et al. J Virol. 2011 Apr;85(8):3708-3716. PMC3126131, Fig. 10
Pathway figure: IRF-3- and Bax-mediated apoptosis acts as a host antiviral response
